Pathway figure: GOLPH3‐driven functional enzyme module
Paper: Golgi maturation‐dependent glycoenzyme recycling controls glycosphingolipid biosynthesis and cell growth via GOLPH3. Riccardo Rizzo, et al. EMBO J. 2021 Apr 15;40(8):e107238. PMC8047446, EV5
Text mining of the figure suggests these Homo sapiens genes: GOLPH3, PI4KB, TRA-TGC7-1, MAPKAP1, MTOR, RICTOR, MLST8, RPTOR, AKT1, AKT2, AKT3, PDK1, PDPK1, CDKN1A, TCEAL1, NSG1, H3P16, EIF4EBP1, LCS1, CTRL, A4GALT, ST8SIA1, MAP1LC3A, ETFA, CTSA, WDR4

Caption: Mechanism of trans Golgi localisation of the GOLPH3 clients. The current and the previous data on the mechanism of action of GOLPH3 lead to the following scheme for localisation of GOLPH3 client enzymes in the trans cisternae. GOLPH3 (light blue) is recruited to the trans cisterna by a PtdIns(4)P (violet rectangle) pool generated locally from PtdIns (blue rectangle) by PI4KIIIβ (blue triangle), which is in turn recruited and activated there by Arf1 (Godi et al, ). Once on the trans cisterna GOLPH3 binds and incorporates LCS into retrograde COPI vesicles, and so transfers LCS to the neighbouring medial cisterna. This step is followed (or accompanied) by the dissociation‐inactivation of GOLPH3, and by the conversion of the medial cisterna into a new trans element while the old trans cisterna disassembles into anterograde carriers. GOLPH3 is then recruited again to the new trans cisterna by PI4KIIIβ via PtdIns(4)P for another cycle of enzyme retro‐transport. As a result, LCS always resides (dynamically) on a trans cisterna. In essence, the localisation of LCS and other PI4KIIIβ client enzymes in the trans cisterna depends on the facts that a) PI4KIIIβ is recruited to the trans cisterna by a trans Golgi pool of PtdIns(4)P formed locally by PI4KIIIβ, and b) GOLPH3 exerts its retro‐transport function within the cisternal progression inter‐conversion process.GOLPH3 acts as a rheostat controlling the flow of its client enzymes to the lysosomes, and hence their degradation. LCS (red bars) and other GOLPH3 client enzymes are synthesised in the ER and degraded in the lysosomes (see text). At the steady state, the rates of synthesis and degradation are equal. The rate of degradation is controlled by GOLPH3 through its property to recycle its client enzymes from the trans (red bars) to the medial cisterna (green bars) in the context of the cisternae progression inter‐conversion mechanism. If GOLPH3‐dependent recycling rate is insufficient to recycle all LCS molecules before disassembly of the trans cisterna, a fraction of the LCS and client enzymes will end up in the anterograde carriers and then reach the lysosomes. GOLPH3 therefore acts as a rheostat that controls the flow of its client enzymes to the lysosomes. As a result, GOLPH3 controls the degradation, and therefore the levels, of its client enzymes.The build‐up of GOLPH3 clients directs the GSL pathway towards pro‐growth metabolites. The GOLPH3 clients (red) act at branchpoints in the GSL metabolic network. The increased LCS drives the synthesis of LacCer (yellow, as all other products of GOLPH3 clients, i.e. Gb3, GM3 and GD3) at the expense of GlcCer and Cer, and hence, ultimately, of SM (which accounts for 80 % of the SL metabolites in HeLa). The increased levels of Gb3S and GM3S drive the conversion of LacCer into Gb3 (and downstream globosides) and GM3 (and downstream gangliosides) possibly at the expense of the asialo and lacto series. Finally, enhanced GD3S converts GM3 into GD3 at the expense of GM2. Notably, these changes do not take place in all cells, as the metabolic outcome depends also on the expression patterns of the GSL enzymes. For instance, the globo series enzymes are abundant, and the ganglio series enzymes scarce, in HeLa cells and PHFs. Thus, the main effect of GOLPH3 overexpression in these cells is the increase in Gb3 and in other globo series metabolites. In other cell types the ganglio series might predominate, resulting a different, but still pro‐growth, metabolic outcome.The increase in pro‐growth GSL metabolites stimulates mitogenic signalling and cell growth. Gb3 and other globosides are known to be exposed and to act at the PM, where they potentiate growth factor and integrin receptor signalling. GD3 and GM3 activate and inhibit, respectively, growth factor receptors. The increase in pro‐growth metabolites induces the activation of canonical mitogenic kinases such as AKT, mTORC1 and mTORC2, and the downregulation of p21waf, resulting in stimulation of cell proliferation. A contributing factor to the growth‐inducing effect of GOLPH3 is probably the consumption of Cer (a characterised suppressor of tumour growth) by LCS.Schematic representation of (D).
